dithiol
Bos taurus, Comparative Toxicogenomics Database, MeSH C004848

Interactions in context:
- dithiol inhibits the reaction [[arsenite co-treated with Dimercaprol] results in decreased activity of DMAC2L protein] (PMID 6116711)
- dithiol inhibits the reaction [Cadmium results in decreased activity of DMAC2L protein] (PMID 6116711)
- dithiol inhibits the reaction [oxophenylarsine results in decreased activity of DMAC2L protein] (PMID 6116711)
